# ILK-PINCH-Parvin complex, LIMS1-PARVB variant
Organism: Homo sapiens
Complex Portal accession: CPX-10312
Also called: IPP complex

Assembles at sites of focal adhesion where it controls bidirectional signaling between the extracellular matrix and intracellular compartment. The complex triggers F-actin filament bundling thus generating force/mechanical signals which promote cytoskeleton reassembly and cell adhesion.

Properties: ILK triggers F-actin filament bundling via two loosely-conserved WASP-Homology-2 actin-binding motifs, one from LIMS1 and the other from PARVB.

Gene Ontology: actin filament bundle assembly (GO:0051017); actin filament network formation (GO:0051639); focal adhesion (GO:0005925); actin binding (GO:0003779)

Components:
LIMS1 (LIM and senescent cell antigen-like-containing domain protein 1, UniProt P48059)
ILK (Scaffold protein ILK, UniProt Q13418)
PARVB (Beta-parvin, UniProt Q9HBI1)

Reactome: R-HSA-432932
PDB structures: 2KBX, 3F6Q, 4HI8
Evidence: biological system reconstruction evidence based on paralogy evidence used in manual assertion (ECO:0005546)
References: PMID 19074270, PMID 30367047, PMID 35089438